HSD3B2 (Homo sapiens): relations recorded in Comparative Toxicogenomics Database
Gene-to-gene relations here were derived automatically, often by joining two papers through a shared chemical. They need not mean that one gene acts on the other.

HSD3B2 controls production of glucocorticoid [PMID 15208301]; mineralocorticoid [PMID 15208301].
HSD3B2 has its expression controlled by CGA.
HSD3B2 has its state changed by ABCC1 [PMID 12018890, 23052202, 26598702]; AQP9 [PMID 15336539, 16968895, 19100828, 23563754, 25953102, 26598702]; CSF3 [PMID 22940758, 26598702]; SLC2A1 [PMID 17064664, 26598702].
HSD3B2 is affected by 17beta-hydroxy-5alpha-androstan-3-one [PMID 29556062]; 2,2',4,4'-Tetrabromodiphenyl ether [PMID 18248924]; 2,3,7,8-tetrabromodibenzodioxine [PMID 17447562]; 2,4,6-tribromophenol [PMID 17447562]; 2,4-dibromophenol [PMID 17447562]; 2,6-dibromophenol [PMID 17447562]; 2-(2-amino-3-methoxyphenyl)chromen-4-one [PMID 17138841]; 2-bromophenol [PMID 17447562]; 3',5'-cyclic AMP [PMID 18490834]; 3,3',4,4',5-pentachlorobiphenyl [PMID 16216300, 20574914]; 4-nitro-m-cresol [PMID 18336853]; 8-Br-cAMP [PMID 18336853, 22079614, 22546480, 34896276]; 9,9-bis(4-hydroxyphenyl)fluorene [PMID 35987080]; Acetyl tributyl citrate [PMID 28235592]; Arsenic Trioxide [PMID 26598702]; Bisphenol B [PMID 37182577]; Butylbenzyl phthalate [PMID 37552060]; Copper [PMID 30641075]; Mitotane [PMID 19900470, 22546480, 22966885]; Rosiglitazone [PMID 15072549]; Triptolide [PMID 31557376]; alternariol [PMID 23665424]; apigenin [PMID 23370353]; benzo[a]pyrene [PMID 27901495, 32234424]; benzofurans [PMID 17447562].
HSD3B2 is affected by bifenthrin [PMID 24938463, 34896276]; bis(2-ethylhexyl) phthalate [PMID 37552060]; bisphenol A [PMID 26751127, 27112698, 33297044]; bisphenol F [PMID 26751127]; bucladesine [PMID 35987080]; carbamazepine [PMID 15730543]; colforsin daropate hydrochloride [PMID 16935330, 17080404, 20726872, 21256172, 22446829, 23370353 and 5 more]; daidzein [PMID 23370353]; deoxynivalenol [PMID 22982764]; dibutyl phthalate [PMID 37552060]; diethyl phthalate [PMID 37552060]; diisobutyl phthalate [PMID 37552060]; diisononyl phthalate [PMID 37552060]; doxorubicin [PMID 15033991, 29803840]; enniatin [PMID 25625232]; flame retardant [PMID 17447562, 18248924, 22446829]; galaxolide [PMID 23084589]; hexachlorocyclohexane [PMID 17080404]; ketoconazole [PMID 16935330]; lamotrigine [PMID 15730543]; levetiracetam [PMID 19566492]; metyrapone [PMID 16935330]; mycotoxin [PMID 23665424]; niclosamide [PMID 36318118]; perflubron [PMID 25871633].
HSD3B2 is affected by perfluorooctane-1-sulfonic acid [PMID 23074026]; pioglitazone [PMID 15072549, 17138841]; polychlorinated dibenzodioxine [PMID 16650473]; polychlorobiphenyl [PMID 16650473]; polycyclic arene [PMID 16650473]; prochloraz [PMID 19733639]; prostaglandin E2 [PMID 19001523]; topiramate [PMID 15730543]; torcetrapib [PMID 28235592]; trans-cinnamic acid [PMID 15072549]; tributylstannane [PMID 23523586, 29549738, 31939706]; triphenyltin analog [PMID 29549738]; tris(2-chloroethyl) phosphate [PMID 22446829]; troglitazone [PMID 15072549]; valproic acid [PMID 15730543, 19566492, 20726872].